# Chlorpromazine phenolphthalinate (JAN)
KEGG drug D04034
Also called: Wintermin (TN)

## Properties
  Formula: C20H16O4. C17H19ClN2S
  Exact mass: 638.2006
  Mol weight: 639.20

## Efficacy
  Antipsychotic

## Targets
  HTR2
  HRH1
  ADRA2
  DRD2
  CHRM

## Pathways of the targets
  Neuroactive ligand-receptor interaction (hsa04080)
  Cholinergic synapse (hsa04725)
  Serotonergic synapse (hsa04726)
  Dopaminergic synapse (hsa04728)

## Metabolism
  Enzyme: CYP2D6

## Interactions
  CYP inhibition: CYP2D6

## Class
  Cardiovascular agent
  DG01466  Adrenergic receptor antagonist
  DG01465  alpha-Adrenergic receptor antagonist
  DG01460  alpha2-Adrenergic receptor antagonist
  Neuropsychiatric agent
  DG01478  Dopamine antagonist
  DG01474  Dopamine D2-receptor antagonist
  DG01491  Muscarinic cholinergic receptor antagonist
  DG03200  Antipsychotic agent
  DG01905  Phenothiazine antipsychotics
  Anti-allergic agent
  DG01557  Histamine receptor antagonist
  DG01482  Histamine receptor H1 antagonist
  Metabolizing enzyme substrate
  DG01644  CYP2D6 substrate
  Metabolizing enzyme inhibitor
  DG01645  CYP2D6 inhibitor

## Classification
  Anatomical Therapeutic Chemical (ATC) classification > N NERVOUS SYSTEM > N05 PSYCHOLEPTICS > N05A ANTIPSYCHOTICS > N05AA Phenothiazines with aliphatic side-chain > N05AA01 Chlorpromazine
  USP drug classification > Antipsychotics > 1st Generation/Typical > Chlorpromazine
  Therapeutic category of drugs in Japan > 1  Agents affecting nervous system and sensory organs > 11  Agents affecting central nervous system > 117  Psychotropics > 1171  Chlorpromazines
  Drug groups > Cardiovascular agent > DG01466  Adrenergic receptor antagonist > DG01465  alpha-Adrenergic receptor antagonist > DG01460  alpha2-Adrenergic receptor antagonist > DG00867  Chlorpromazine
  Drug groups > Neuropsychiatric agent > DG01478  Dopamine antagonist > DG01474  Dopamine D2-receptor antagonist > DG00867  Chlorpromazine
  Drug groups > Neuropsychiatric agent > DG01491  Muscarinic cholinergic receptor antagonist > DG00867  Chlorpromazine
  Drug groups > Neuropsychiatric agent > DG03200  Antipsychotic agent > DG01905  Phenothiazine antipsychotics > DG00867  Chlorpromazine
  Drug groups > Anti-allergic agent > DG01557  Histamine receptor antagonist > DG01482  Histamine receptor H1 antagonist > DG00867  Chlorpromazine
  Drug groups > Metabolizing enzyme substrate > DG01644  CYP2D6 substrate > DG00867  Chlorpromazine
  Drug groups > Metabolizing enzyme inhibitor > DG01645  CYP2D6 inhibitor > DG00867  Chlorpromazine
  Target-based classification of drugs > G Protein-coupled receptors > Rhodopsin family > Acetylcholine (muscarinic) > CHRM
  Target-based classification of drugs > G Protein-coupled receptors > Rhodopsin family > Adrenaline > ADRA2
  Target-based classification of drugs > G Protein-coupled receptors > Rhodopsin family > Dopamine > DRD2
  Target-based classification of drugs > G Protein-coupled receptors > Rhodopsin family > Histamine > HRH1
  Target-based classification of drugs > G Protein-coupled receptors > Rhodopsin family > Serotonin > HTR2
  Drug metabolizing enzymes and transporters [br08309.html] > Drug metabolizing enzymes

## Comment
  Phenothiazine derivative
  Therapeutic category: 1171
  ATC code: N05AA01
  Chemical structure group: DG00867
  Product (DG00867): D00789<JP/US> D04034<JP>

## Cross-references
  PubChem: 47205999
  LigandBox: D04034
